# HLCS, holocarboxylase synthetase (biotin-(proprionyl-CoA-carboxylase (ATP-hydrolysing)) ligase) (Homo sapiens)

Lipid-related gene in the LIPID MAPS Proteome Database (LMP001519). Gene ID 3141. UniProt P50747.

Synonyms: HCS
Alternate names: biotin--protein ligase; biotin apo-protein ligase; biotin--[acetyl-CoA-carboxylase] ligase; biotin--[methylcrotonoyl-CoA-carboxylase] ligase; biotin--[methylmalonyl-CoA-carboxytransferase] ligase; holocarboxylase synthetase (biotin-(proprionyl-Coenzyme A-carboxylase (ATP-hydrolysing)) ligase)
Map Location: 21q22.13
EC Number: 6.3.4.-
Summary: This gene encodes an enzyme that catalyzes the binding of biotin to carboxylases and histones. The protein plays an important role in gluconeogenesis, fatty acid synthesis and branched chain amino acid catabolism. Defects in this gene are the cause of holocarboxylase synthetase deficiency. Multiple alternatively spliced variants, encoding the same protein, have been identified.[provided by RefSeq, Jun 2011]
Biophysicochemical Properties: Kinetic parameters: KM=224 nM for biotin ; Vmax=143.9 pmol/min/mg enzyme ;
Catalytic Activity: ATP + biotin + apo-[3-methylcrotonoyl- CoA
Catalytic Activity: ATP + biotin + apo-[acetyl-CoA
Catalytic Activity: ATP + biotin + apo-[methylmalonyl-CoA
Catalytic Activity: ATP + biotin + apo-[propionyl-CoA
Disease: Holocarboxylase synthetase deficiency (HLCS deficiency) [MIM
Function: Post-translational modification of specific protein by attachment of biotin. Acts on various carboxylases such as acetyl- CoA-carboxylase, pyruvate carboxylase, propionyl CoA carboxylase, and 3-methylcrotonyl CoA carboxylase.
Similarity: Belongs to the biotin--protein ligase family.
Similarity: Contains 1 BPL/LPL catalytic domain.
Subcellular Location: Cytoplasm. Mitochondrion.
Subunit: Monomer.
Tissue Specificity: Mostly expressed in muscle, placenta, in lesser extent in the brain, kidney, pancreas, liver and lung.
KEGG pathways: Biotin metabolism; Metabolic pathways
BioCyc pathways: biotin-carboxyl carrier protein assembly
Reactome pathways: Biotin transport and metabolism
GO function: ATP binding (IEA); biotin-[acetyl-CoA-carboxylase] ligase activity (IEA); biotin binding (IDA); biotin-[methylcrotonoyl-CoA-carboxylase] ligase activity (IEA); biotin-[methylmalonyl-CoA-carboxytransferase] ligase activity (IEA); biotin-[propionyl-CoA-carboxylase (ATP-hydrolyzing)] ligase activity (IDA); biotin-protein ligase activity (IDA); enzyme binding (IPI)
GO process: biotin metabolic process (TAS); cell proliferation (IMP); histone biotinylation (IDA); histone modification (IDA); protein biotinylation (IDA); response to biotin (IDA); small molecule metabolic process (TAS); vitamin metabolic process (TAS); water-soluble vitamin metabolic process (TAS)
GO component: chromatin (IDA); cytoplasm (IDA); cytosol (IDA); mitochondrion (IEA); nuclear lamina (IDA); nuclear matrix (IDA)
Domains: Biotin protein ligase, C-terminal; Biotin--acetyl-CoA-carboxylase ligase; Biotin/lipoate A/B protein ligase